tomaralimab
Type: antibody

Targets:
1. TLR2 [Tlr2] (antibody, binding; pKd 7.9; mouse)
2. TLR2 [TLR2] (antibody, binding, selective; pKd 7.5; human)